# H16_A2655 - Ralstonia

Organism: Ralstonia
Source: RegPrecise 3
Regulator type: Transcription factor
Genomes: Cupriavidus taiwanensis (8 genes); Ralstonia eutropha JMP134 (9 genes); Ralstonia metallidurans CH34 (8 genes); Ralstonia solanacearum GMI1000 (5 genes); Ralstonia eutropha H16 (9 genes); Ralstonia pickettii 12J (5 genes)
Most common sites: CAACTGTACTG-(13)-CAACTGTACCG-(0)-GTACTGTACCG, AAACTGTACAG-(13)-AAAGTGTACAG-(0)-GTACTGTACAG, GACCTGTATCG-(13)-AAAGTGTACCG-(0)-GTACTGTACCG, CTGCCGTCACG-(13)-AAACTGTACCG-(0)-GTACTGTACTG, CAACTGTACTG-(13)-TAACTGTACCG-(0)-GTACTGTACCG, CAACTGTACTG-(13)-CAACTGTATCG-(0)-GTACTGTACCG

Regulated gene orthologs, most conserved first:
- h16_A2657 (Threonyl/alanyl tRNA synthetase, SAD): 6 of 6 genomes (RALTA_A2149, Reut_A2345, Rmet_2509, RS04304, H16_A2657, Rpic_0849)
- PF00892 (Permease of the drug/metabolite transporter (DMT) superfamily): 6 of 6 genomes (RALTA_A2151, Reut_A2347, Rmet_2511, RS04305, H16_A2659, Rpic_0848)
- h16_A1735 (putative endoribonuclease; L-PSP family): 6 of 6 genomes (RALTA_A2152, Reut_A2348, Rmet_2512, RS04306, H16_A2660, Rpic_0847)
- aspB (Aspartate aminotransferase (AspB-4) (EC 2.6.1.1)): 6 of 6 genomes (RALTA_A2153, Reut_A2350, Rmet_2513, RS04307, H16_A2662, Rpic_0846)
- h16_A2663 (Glutathione S-transferase): 6 of 6 genomes (RALTA_A2154, Reut_A2351, Rmet_2514, RS04308, H16_A2663, Rpic_0845)
- PF01810 (Transporter, LysE family): 4 of 6 genomes (RALTA_A2694, Reut_A2949, Rmet_2510, H16_A2658)
- h16_A2656 (Riboflavin-specific deaminase): 4 of 6 genomes (RALTA_A2148, Reut_A2344, Rmet_2508, H16_A2656)
- h16_A2661 (hypothetical protein): 2 of 6 genomes (Reut_A2349, H16_A2661)

Biological process: Metabolite transport
Regulator family: GntR/MocR
